ccne1 (ZFIN:ZDB-GENE-980526-168)
Organism: Danio rerio
Type: Gene Ontology causal activity model

Annotated activities:
- ccne1 has kinase activity [direct assay: PMID 9019240]